MNXR165073: reaction in the MetaNetX namespace

Reaction: a reduced two electron carrier + glutamate-pyoverdine I = dihydropyoverdine I + Acceptor
Not balanced or not checked.

The same reaction in each source database:
- MetaCyc RXN-20771: dihydropyoverdine I + an oxidized electron carrier => glutamate-pyoverdine I + a reduced two electron carrier
